Reaction catalysed:
- UDP-N-acetyl-alpha-D-galactosamine 4-sulfate + 3'-phosphoadenylyl sulfate = UDP-N-acetyl-alpha-D-galactosamine 4,6-bissulfate + adenosine 3',5'-bisphosphate + H(+)
Rhea reactions: UDP-N-acetyl-alpha-D-galactosamine 4-sulfate + 3'-phosphoadenylyl sulfate = UDP-N-acetyl-alpha-D-galactosamine 4,6-bissulfate + adenosine 3',5'-bisphosphate + H(+) (RHEA:14337)

This is EC 2.8.2.7, UDP-N-acetylgalactosamine-4-sulfate sulfotransferase.
Class: Transferases (EC 2.-.-.-) > Transferring sulfur-containing groups (EC 2.8.-.-) > Sulfotransferases (EC 2.8.2.-)
